Pathway figure: σI co-ordinates with WalKR to regulate elongasome function, and complements the σM dependent stress response
Paper: A regulatory pathway that selectively up-regulates elongasome function in the absence of class A PBPs. Yesha Patel, et al. eLife. 2020;9:e57902. PMC7478892, F8

Caption: (A) PG synthesis potential is dictated by the activity of the elongasome in collaboration with aPBPs. Cell wall stress activates σM (left), which up-regulates both pathways. In the absence of aPBPs, cells up-regulate elongasome activity through σI, which increases expression of genes (mreBH and lytE) important for elongasome function. Synthetic lethal relationships are shown here between deletion of ponA and genes in the σIpathway (black circles). Bypass of synthetic lethality can be compensated by a gain of function mutation in walK (star). (B) The promoter regions of sigI, mreBH and lytE are shown, depicting the binding sites of WalR and σI as annotated before (). σI and WalR act as activators for the expression of sigI and lytE from the σA promoter. The downstream WalR binding site is important for expression of sigI and lytE at 37°C whereas the upstream binding site is crucial for the heat induction of these genes at 51°C.
